Subunit: COL4A1
Organism: Homo sapiens

Complexes listed under this subunit:
1. COL4A1 x6 [PDB; PDB:5nay]